glucokinase
KEGG ortholog K00845
Symbol: glk
EC: 2.7.1.2

Reactions catalysed
- ATP + D-Glucose <=> ADP + D-Glucose 6-phosphate (R00299)
- ATP + beta-D-Glucose <=> ADP + beta-D-Glucose 6-phosphate (R01600)
- ATP + alpha-D-Glucose <=> ADP + alpha-D-Glucose 6-phosphate (R01786)

Pathways
- Glycolysis / Gluconeogenesis (map00010)
- Galactose metabolism (map00052)
- Starch and sucrose metabolism (map00500)
- Amino sugar and nucleotide sugar metabolism (map00520)
- Streptomycin biosynthesis (map00521)
- Neomycin, kanamycin and gentamicin biosynthesis (map00524)
- Metabolic pathways (map01100)
- Biosynthesis of secondary metabolites (map01110)
- Microbial metabolism in diverse environments (map01120)
- Carbon metabolism (map01200)
- Biosynthesis of nucleotide sugars (map01250)

Modules
- Glycolysis (Embden-Meyerhof pathway), glucose => pyruvate (M00001)
- UDP-Glc biosynthesis, Glc => UDP-Glc (M00549)

Functional classification
- Enzymes > 2. Transferases > 2.7  Transferring phosphorus-containing groups > 2.7.1  Phosphotransferases with an alcohol group as acceptor > 2.7.1.2  glucokinase

Genes in model organisms
- Escherichia coli K-12 MG1655: glk
- Pseudomonas aeruginosa PAO1: glk
- Synechocystis sp. PCC 6803: glk

Cross-references
- COG: COG0837
- GO: 0004340

References
- Meyer D et al. Molecular characterization of glucokinase from Escherichia coli K-12. J Bacteriol 179:1298-306 (1997) PMID:9023215
